Data on one enzyme class from the literature (BRENDA) (part 6 of 12)
Reaction: protoheme + 3 [reduced NADPH-hemoprotein reductase] + 3 O2 = Biliverdin + Fe2+ + CO + 3 [oxidized NADPH-hemoprotein reductase] + 3 H2O
Activators (+) in Homo sapiens: hemin and taurine chloramine, Tau-Cl, raise the transcription of the gene encoding HO-1 [Muz 2008]; capsaicin, i.e. trans-8-methyl-N-vanillyl-6-nonenamide, induces heme oxygenase-1 expression in Hep-G2 cells via activation of PI3K-Nrf2 signaling [Joung 2007]; far infrared irradiation induces HO-1 protein, mRNA and promoter activity through heat stress which activates the antioxidant responsive element/NF-E2-related factor-2 complex, overview [Lin 2008a]; epigallocatechin activates heme oxygenase-1 expression via protein kinase Cdelta, not PKCalpha and PKCbeta, and Nrf2, siRNA knock down of Nrf2 significantly inhibits EGC-induced HO-1 expression, inhibition of PKCdelta, e.g. by Ro-31-8220, decreases EGC-induced HO-1 mRNA expression, whereas MAP kinase and phosphatidylinositol-3-kinase pathway inhibitors have no significant effect, overview [Ogborne 2008]; HO-1 expression, prooxidative activity, and cytotoxicity are increased after treatment with heme, heavy metals, and peroxides compared to control cells [Wen 2008]; exogenous CO activates Nrf2 through the phosphorylation of protein kinase R-like endoplasmic reticulum kinase, PERK, resulting in HO-1 expression [Kim 2007a]; dehydrocostus lactone induces HO-1 expression in Hep-G2 cells, while mokko lactone, a reduced product of dehydrocostus lactone, and alpha-methyl-gamma-butyrolactone, a parent structure of mokko lactone, do not induce HO-1 expression [Jeong 2007]; curcumin, but not its metabolite tetrahydrocurcumin, induces HO-1 expression and growth inhibition of aortic smooth muscle cells through Nrf2-dependent antioxidant response element, ARE, activation, mechanism, overview, curcumin is isolated from the rhizomes of turmeric [Pae 2007]; hemin induces heme oxygenase-1 expression in human umbilical vein endothelial cells [Chen 2007a]; the enzyme is induced by 5-aminolevulinic acid, the activation is reduced to 29% by gene silencing with siRNA, overview [Frank 2007]; HO-1 is strongly induced in the skin after long wave ultraviolet radiation, UVA-1 irradiation generates oxidized phospholipids derived from 1-palmitoyl-2-arachidonoyl-sn-glycero-3-phosphorylcholine that mediate the expression of HO-1 in skin cells, epoxyisoprostanephosphatidylcholine also induces the enzyme in the skin, overview [Gruber 2007]; induction of HO-1 by hemin and Zn2+-protoporphyrin IX in presence or absence of light, Nrf2-dependent induction of human ABC transporter ABCG2 and heme oxygenase-1 in HepG2 cells by photoactivation of porphyrins, overview [Hagiya 2008]
Activators (+) in Homo sapiens: oxidized-1-palmitoyl-2-arachidonoyl-sn-glycerol-3-phosphocholine, i.e. Ox-PAPC, induces HO-1 involving Nrf2 activation, the transcriptional activation is regulated by the plasma membrane electron transport complex, PMET, containing ecto-NADH oxidase 1, eNOX1, and NADPH:quinone oxidoreductase 1, NQO1. Chemical inhibitors of PMET system and siRNAs to PMET components NQO1 and eNOX1, as well as exogenous NAD(P)H significantly decrease HO-1 induction by Ox-PAPC [Lee 2008]; the enzyme expression is induced by enterolactone from enterobacteria through activation of nuclear factor-E2-related factor 2, Nrf2, in endothelial cells [Kivelae 2008]; HO-1 is induced by NO in macrophages and hepatocytes inhibiting apoptotic cell death of hepatocytes via the regulation of cellular homeostasis of prooxidant iron [Chung 2008]; ferric protoporphyrin IX enhances the HO-1 expression in MCF-7 cells [Lin 2008c]; vitreous induces heme oxygenase-1 expression mediated by transforming growth factor-beta and reactive oxygen species generation in human retinal pigment epithelial cells. Activator protein-1 binding sites are located in the promoter region of HO-1, and TGF-beta also induces the enzyme, while inhibitors of TGF-beta signaling, e.g. SB431542 or TGF-beta-neutralizing antibodies, decrease the vitreous induction of HO-1, but PD98059, an inhibitor of the ERK pathway, has no effect on HO-1 induction, overview [Hartung 2007]; oxidative stress and arsenite strongly induce HMOX1, heme oxygenase-1 induction by NRF2 requires inactivation of the transcriptional repressor BACH1, BACH1 repression is dominant over NRF2-mediated HMOX1 transcription and inactivation of BACH1 is a prerequisite for HMOX1 induction, but nuclear accumulation of NRF2 is not necessary for HMOX1 induction [Reichard 2007]; positive correlation between seminal plasma HO enzyme activity and sperm concentration, sperm motility percentage, motile spermatozoa ml-1 and sperm normal morphology per cent [Abdel Aziz 2008]; a higher dilauroylphosphatidylcholine/HO-1 ratio than typically used provides an improved environment for HO-1 activity [Huber 2009]; the proximal residue histidine 25 plays a key role in HO-1 activity [Zhou 2009]
Inhibitors (-) in Homo sapiens: 1,10-phenanthroline (weak) [Schacter 1978]; 2,2'-dipyridyl (weak) [Schacter 1978]; 4-hydroxymercuribenzoate [Schacter 1978]; CO (strong inhibition) [Schacter 1978]; Co2+ (0.4 mM, significant inhibition) [Schacter 1978]; Cu2+ (0.2 mM, significant inhibition) [Schacter 1978]; cysteine [Schacter 1978]; EDTA (weak) [Schacter 1978]; KCN (strong inhibition) [Schacter 1978]; NaN3 (strong inhibition) [Schacter 1978]; Co-protoporphyrin (0.005 mM, 82.5% inhibition of kidney heme oxygenase) [Matasek 1988]; Fe-deuteroporphyrin IX 2,4-bisglycol (0.01 mM, 46.8% inhibition of kidney heme oxygenase) [Matasek 1988]; Porphyrins (Zn-deuteroporphyrin IX 2,4-bis glycol, synthetic metal porphyrins) [Matasek 1988]; Sn-protoporphyrin (0.005 mM, complete inhibition of kidney heme oxygenase) [Matasek 1988]; Zn-deuteroporphyrin IX 2,4-bisglycol (0.002 mM, complete inhibition of kidney heme oxygenase) [Matasek 1988]; Zn-protoporphyrin (0.005 mM, 93.4% inhibition of kidney heme oxygenase) [Matasek 1988]; (2R,4R)-2-[2-(4-chlorophenyl)ethyl]-2-[(1H-imidazol-1-yl)methyl]-4-methyl-1,3-dioxolane IC50: 0.0015 mM [Vlahakis 2006]; zinc(II) deuteroporphyrin IX-2, 4-bisethyleneglycol [Muz 2008]; tin protoporphyrin (SnPP, specific HO-1 inhibition abrogating the inhibition of COX-2 expression by Wy-14,643) [Kroenke 2007]; zinc protoporphyrin (dose-dependently increases SMC proliferation, induced by either platelet-derived growth factor or 15% fetal bovine serum) [Kroenke 2007]; tin protoporphyrin IX [Lin 2008a]; copoly(styrene-maleic acid)-zinc protoporphyrin (micelles, competitive inhibition) [Iyer 2007]; zinc protoporphyrin IX (ZnPP, high-loading nanosized micelles of copoly(styrene-maleic acid)-zinc protoporphyrin for targeted delivery of a potent heme oxygenase inhibitor, method development, overview) [Iyer 2007]; zinc protoporphyrin IX (Zn(II)PPIX, a selective HO-1 inhibitor, Zn(II)PPIX exerts dose-dependent antitumor effects and shows retardation of tumor growth) [Nowis 2008]; imidazole-based inhibitor derivatives, overview; imidazole-based inhibitor derivatives, overview [Kinobe 2008]; tin protoporphyrin [Pae 2007, Sorrenti 2012, Rahman 2013]; Zn(II) protoporphyrin IX (i.e. ZnPP) [Chen 2007a]; Sn-protoporphyrin IX (i.e. SNPPIX) [Frank 2007]; cobalt protoporphyrin (i.e. CoPP, significantly reduces the viability of glioma cells GBM8401 in the absence of serum, fetal bovine serum or bovine serum albumin completely abolishes the cytotoxic effect, overview, N-acetyl-l-cysteine does not protect against cell death) [Chow 2008]
Inhibitors (-) in Homo sapiens: ferric protoporphyrin (i.e. FePP or hemin, significantly reduces the viability of glioma cells GBM8401 in the absence of serum, fetal bovine serum or bovine serum albumin completely abolishes the cytotoxic effect, overview, N-acetyl-l-cysteine protects against cell death) [Chow 2008]; tin protoporphyrin (i.e. SnPP, does not affect the viability of glioma cells GBM8401 in the absence of serum) [Chow 2008]; benzyl isocyanide most potent uncompetitive inhibitor with respect to heme, is the strongest ligand to ferrous heme with an almost 42fold greater binding affinity for HO-1 than isopropyl isocyanide. HO-2 displays a similar trend. Ferric verdoheme-HO-1 shows a 2fold higher affinity for the inhibitor than ferric heme-HO-1 [Evans 2009]; isopropyl isocyanide binding affinity is the weakest for HO-1. HO-2 displays a similar trend [Evans 2009]; n-butyl isocyanide displays a 9fold higher affinity than isopropyl isocyanide for HO-1. HO-2 displays a similar trend. Ferric verdoheme-HO-1 shows a 2fold higher affinity for the inhibitor than ferric heme-HO-1 [Evans 2009]; HO-1-generated hydrogen peroxide leads to a decrease in HO-1 activity [Huber 2009]; (2R,4S)-2-[2-(4-chlorophenyl)ethyl]-2-[(1H-imidazol-1-yl)methyl]-4-[((5-trifluoromethylpyridin-2-yl)thio)methyl]-1,3-dioxolane [Rahman 2010, Rahman 2013]; (2S, 4S)-2-[2-(4-chlorophenyl)ethyl]-2-[(1H-imidazol-1-yl)methyl]-4-[((4-aminophenyl)thio)methyl]-1,3-dioxolane (azalanstat, potent inhibitor of HO) [Rahman 2010]; 1-(adamantan-1-yl)-2-(1H-imidazol-1-yl)ethanone [Rahman 2010, Rahman 2008, Sorrenti 2012, Rahman 2013]; 4-phenyl-1-(1,2,4-1H-triazol-1-yl)butan-2-one [Rahman 2010, Rahman 2013]; azole-based, HO-1 inhibitors act in a non-competitive manner with respect to heme. These inhibitors bind to the distal side of heme in the heme-binding pocket with the imidazolyl group in the eastern region of the inhibitor serving as an anchor by coordinating with the heme iron. The western region of the respective inhibitors fits into a hydrophobic pocket that extends back towards the distal side of the heme-binding pocket. The inherent flexibility of the distal helix results in the opening up of the heme-binding pocket so as to accommodate the inhibitor [Rahman 2010]; DTE (shows high-affinity binding, structure, overview) [Matsui 2010]; DTT (shows high-affinity binding, structure, overview. The noncoordinating thiol group of DTT is critical for its high affinity to the mammalian HO) [Matsui 2010]; development of HO-specific inhibitors targeting the critical distal hydrogen bonding network, e.g. thiol compounds, overview. Thiol binding significantly suppresses but does not completely interrupt the reduction of the ferric heme to the ferrous state. HO is inhibited thus at higher thiol concentration than expected from the dissociation equilibrium constants [Matsui 2010]
Inhibitors (-) in Homo sapiens: thioglycerol (binds with 10fold lower affinity than DTT, shows high affinity to the mammalian HO) [Matsui 2010]; 1-(4-bromophenyl)-2-[2-(1-methylethyl)-1H-imidazol-1-yl]ethanone (27% inhibition at 0.1 mM) [Sorrenti 2012]; 1-[4-(3-bromophenoxy)butyl]-1H-imidazole (54% inhibition at 0.1 mM) [Sorrenti 2012]; 4-phenyl-1-(1H-1,2,4-triazol-1-yl)butan-2-one [Sorrenti 2012]; azalanstat [Sorrenti 2012, Rahman 2013]; synthesis and inhibitory potency on isozyme HO-1 of imidazole-based compounds, molecular docking and modelling, overview. No inhibition by 1-[6-(4-bromophenoxy)exyl]-1H-imidazole, 1-(2-phenoxyethyl)-1H-imidazole, 2-(1H-imidazol-1-yl)-1-(4-nitrophenyl)ethanol, and 1-(4-bromophenyl)-2-(1H-imidazol-1-yl)ethanone [Sorrenti 2012]; CO (the third reaction step is inhibited by CO) [Unno 2012]; (2R,4S)-2-[2-(4-chlorophenyl)ethyl]-2-[(1H-imidazol-1-yl)methyl]-4-[(phenylsulphanyl)methyl]-1,3-dioxolane [Rahman 2013]; 1-(1H-imidazol-1-yl)-4,4-diphenyl-2-butanone [Rahman 2013]; 2-[2-(4-bromophenyl)ethyl]-2-[(1H-imidazol-1-yl) methyl]-1,3-dioxolane [Rahman 2013]; 2-[2-(4-chlorophenyl)ethyl]-2-[(1H-imidazol-1-yl) methyl]-1,3-dioxolane [Rahman 2013]; 2-[2-(4-fluorophenyl)ethyl]-2-[(1H-imidazol-1-yl) methyl]-1,3-dioxolane [Rahman 2013]; 2-[2-phenylethyl]-2-[(1H-imidazol-1-yl) methyl]-1,3-dioxolane [Rahman 2013]; 2-[2-phenylethyl]-2-[(1H-imidazol-1-yl)methyl]1,3-dioxolane [Rahman 2013]; 4-phenyl-1-(1H-imidazol-1-yl)-2-butanone [Rahman 2013]; chromium protoporphyrin [Rahman 2013]; metalloporphyrins are used as competitive enzyme inhibitors. Development of isozyme-selective heme oxygenase inhibitors. Development and evaluation of non-competitive inhibitors with selectivity for isozyme HO-1, and synthesis and analysis of a series of 2-oxy-substituted 1-(1H-imidazol-1-yl)-4-phenylbutanes, overview. Synthesis of a series of alpha-(1H-imidazol-1-yl)-omega-phenylalkanes to examine the effect of introducing heteroatoms into the central alkyl linker. Imidazole-dioxolane-based HO inhibitors are all selective for HO-1, and exhibit substantially lower activity towards HO-2. HO-1-inhibitor, binding mechanism, detailed overview. HO-1 inducible binding mode, overview [Rahman 2013]; pegylated zinc protoporphyrin (inhibition of isozyme HO-1) [Rahman 2013]; zinc protoporphyrin (low inhibition) [Rahman 2013]
Ki in Homo sapiens: 0.00012 mM for copoly(styrene-maleic acid)-zinc protoporphyrin [Iyer 2007]
IC50 in Homo sapiens: 0.0021 mM for (2R,4S)-2-[2-(4-chlorophenyl)ethyl]-2-[(1H-imidazol-1-yl)methyl]-4-[((5-trifluoromethylpyridin-2-yl)thio)methyl]-1,3-dioxolane [Rahman 2010]; 0.0025 mM for 4-phenyl-1-(1,2,4-1H-triazol-1-yl)butan-2-one [Rahman 2010]; 0.004 mM for 4-phenyl-1-(1,2,4-1H-triazol-1-yl)butan-2-one (imidazole variant) [Rahman 2010]; 0.089 mM for 4-phenyl-1-(1,2,4-1H-triazol-1-yl)butan-2-one (1,2,3-triazolyl variant) [Rahman 2010]; 0.017 mM for DTE (isozyme HO-1, pH not specified in the publication, temperature not specified in the publication) [Matsui 2010]; 1.2 mM for DTE (isozyme HO-2, pH not specified in the publication, temperature not specified in the publication) [Matsui 2010]; 0.00014 mM for 2-[2-(4-bromophenyl)ethyl]-2-[(1H-imidazol-1-yl) methyl]-1,3-dioxolane (pH and temperature not specified in the publication) [Rahman 2013]; 0.00027 mM for 1-(1H-imidazol-1-yl)-4,4-diphenyl-2-butanone (pH and temperature not specified in the publication) [Rahman 2013]; 0.0005 mM for 2-[2-(4-chlorophenyl)ethyl]-2-[(1H-imidazol-1-yl) methyl]-1,3-dioxolane (pH and temperature not specified in the publication) [Rahman 2013]; 0.00076 mM for 2-[2-phenylethyl]-2-[(1H-imidazol-1-yl)methyl]1,3-dioxolane (pH and temperature not specified in the publication) [Rahman 2013]; 0.0014 mM for 2-[2-(4-fluorophenyl)ethyl]-2-[(1H-imidazol-1-yl) methyl]-1,3-dioxolane (pH and temperature not specified in the publication) [Rahman 2013]; 0.0021 mM for (2R,4S)-2-[2-(4-chlorophenyl)ethyl]-2-[(1H-imidazol-1-yl)methyl]-4-[((5-trifluoromethylpyridin-2-yl)thio)methyl]-1,3-dioxolane (pH and temperature not specified in the publication) [Rahman 2013]; 0.0025 mM for 4-phenyl-1-(1,2,4-1H-triazol-1-yl)butan-2-one (pH and temperature not specified in the publication) [Rahman 2013]; 0.00406 mM for 4-phenyl-1-(1H-imidazol-1-yl)-2-butanone (pH and temperature not specified in the publication) [Rahman 2013]; 0.0062 mM for 2-[2-phenylethyl]-2-[(1H-imidazol-1-yl) methyl]-1,3-dioxolane (pH and temperature not specified in the publication) [Rahman 2013]
KM in Homo sapiens: 0.0164 mM for protoheme IX (enzyme from spleen) [Schacter 1978]; 0.003 mM for heme (recombinant C-terminal truncated heme oxygenase-1) [Wilks 1995]; 0.006 mM for heme (recombinant heme oxygenase-1/cytochrome P450 reductase fusion protein) [Wilks 1995]; 0.003 mM for heme (heme oxygenase-1, wild-type) [Wilks 1996]; 0.014 mM for heme (heme oxygenase-1, H132G and H132A mutants) [Wilks 1996]; 0.018 mM for heme (heme oxygenase-1, H132S mutant) [Wilks 1996]; 0.5 mM for [reduced cytochrome P450 reductase] (wild-type, pH 8.0, 37°C) [Spencer 2014]; 0.7 mM for [reduced cytochrome P450 reductase] (wild-type, pH 8.0, 37°C) [Spencer 2014]; 0.9 mM for [reduced cytochrome P450 reductase] (mutant R87A, pH 8.0, 37°C) [Spencer 2014]; 2.3 mM for [reduced cytochrome P450 reductase] (mutant L201A, pH 8.0, 37°C) [Spencer 2014]; 15.2 mM for [reduced cytochrome P450 reductase] (mutant K169A, pH 8.0, 37°C) [Spencer 2014]; 21.7 mM for [reduced cytochrome P450 reductase] (mutant K149A, pH 8.0, 37°C) [Spencer 2014]
Specific activity in Homo sapiens: assay procedure [Schacter 1978]; 0.00000625 µmol/min/mg (activity in kidney microsomes, micromol bilirubin/min/mg) [Matasek 1988]; 0.017 µmol/min/mg (28000 Da recombinant tryptic fragment of heme oxygenase-2) [Ishikawa 1995]; 0.024 µmol/min/mg (recombinant C-terminal truncated heme oxygenase-1) [Wilks 1995]; the specific HO-1 activity increases from 0.82 to 24.8 U/mg during purification steps [Hu 2007]; 0.0705 µmol/min/mg (purified recombinant wild-type enzyme) [Huber 2007]; 0.101 µmol/min/mg (purified recombinant HO-1 mutant R254K) [Huber 2007]
Function in Homo sapiens: physiological function (HO enzyme activity in the human seminal plasma is related to spermatogenesis and sperm-motility processes) [Abdel Aziz 2008]; physiological function (because HO-1 and NADPH-cytochrome P450 reductase (CPR) are membrane-bound proteins, the presence of membrane hydrophobic milieu (dilauroylphosphatidylcholine or endoplasmic reticulum membrane) may alter the mechanism by which cytosolic biliverdin reductase metabolizes its substrate biliverdin to bilirubin) [Huber 2009]; physiological function (HO-1 is a negative regulator of trophoblast motility acting via up-regulation of peroxisome proliferator activated receptor (PPAR) gamma. In wound healing assays, trophoblast migration into the denuded area is diminished upon induction of HO-1) [Bilban 2009]; physiological function (human patient wiht HO-1-deficiency died in his childhood with clinical manifestations, including growth failure, anemia, tissue iron deposition, lymphoadenopathy, leukocytosis and increased sensitivity to oxidative injury. HO-1 serves to provide cytoprotection against oxidative stress and is necessary in mammals) [Nakao 2008]; physiological function (HO-1-specific T cells isolated from the peripheral blood of cancer patients inhibit cytokine release, proliferation, and cytotoxicity of other immune cells) [Andersen 2009]; physiological function (HO-1 is critically involved in macrophage polarization toward an M2 phenotype. HO-1 affects anti-inflammatory and antiapoptotic pathways in macrophages) [Weis 2009]; physiological function (4-hydroxy hexenal stimulates expression of the antioxidant enzyme HO-1 through the activation of Nrf2 in vascular endothelial cells resulting in prevention of oxidative stress-induced cytotoxicity, this may represent a possible mechanism to partly explain the cardioprotective effects of n-3 polyunsaturated fatty acids) [Ishikado 2010]; physiological function (heme oxygenase-1 signals are involved in preferential inhibition of pro-inflammatory cytokine release by surfactin, produced by Bacillus subtilis, in cells activated with Porphyromonas gingivalis lipopolysaccharide) [Park 2010]; modulation of HO catalysis by ligands targeting the critical distal pocket structure, overview [Matsui 2010]; physiological function (heme oxygenase-1/CO induces vascular endothelial growth factor expression via p38 kinase-dependent activation of Sp1. CO-induced VEGF promoter activation requires the binding of the Sp1 transcriptional factor to a cis-regulatory sequence located at the VEGF promoter. HO-1/CO induced p38-dependent phosphorylation of Sp1 at Thr453 and Thr739 both in vitro and in vivo) [Lin 2011]
Function in Homo sapiens: regulation of isozyme HO-2, overview. Presence of three Cys residues as part of heme-regulatory motifs in HO-2, low-spin Fe(III) heme species are characteristic of thiolate ligation is formed when Cys265 is reduced. Resonance Raman data collected at different temperatures reveal an intriguing temperature dependence of the iron spin state in the heme-HO-2 complex [Gardner 2010]; physiological function (by catalyzing the first step in heme degradation, heme oxygenase plays a vital role in maintaining proper heme homeostasis. Isozymes HO-1 and HO-2, exist that catalyze the same reaction but differ in several notable ways, overview) [Gardner 2010]; evolution (bacterial HmuO and mammalian heme oxygenases are similar in their reaction mechanisms and structures) [Unno 2012]; malfunction (mutation of the distal Asp decreases the verdoheme ring opening activity) [Unno 2012]; heme oxygenase is an enzyme that catalyzes the regiospecific conversion of heme to biliverdin IXalpha, carbon monoxide, and free Fe(II). Heme degradation by heme oxygenase proceeds through three successive steps of O2 activation. The first step is formation of alpha-meso-hydroxyheme from from heme, second formation of verdoheme from alpha-meso-hydroxyheme, the third step is the ring opening of verdoheme, Only alpha-verdoheme with the O atom in its alpha position, and not beta-, gamma-, or delta-verdoheme, is converted to biliverdin. The third step, like the first, shows regiospecificity, the distal Asp plays an important role in this step, similar to the first. The substrate heme is sandwiched between two helices, termed the proximal and distal helices [Unno 2012]; structure-activity relationship analysis [Rahman 2013]; physiological function (heme oxygenase has cytoprotective properties and may play a role in several disease states. HO-1 activity is upregulated in response to several therapeutic treatments and is implicated in promoting tumour growth. HO-1-derived CO is associated with angiogenesis, inducing vascular endothelial growth factor synthesis, and stimulating the proliferation of endothelial cells. Role of the HO/CO system in neuronal complications, particularly of HO-1) [Rahman 2013]; physiological function (heme oxygenase has cytoprotective properties and may play a role in several disease states. Role of the HO/CO system in neuronal complications, particularly of HO-1) [Rahman 2013]; physiological function (heme oxygenase-1 is the limiting enzyme in heme catabolism. Induction of HO-1 expression decreases dramatically NADPH oxidase Nox4 activity in C-20/A4 and HEK-293T-RExTM Nox4 cell lines, mediated by carbon monoxide, the decrease is not accompanied by any change in the expression, the subcellular localization or the maturation of Nox4. Inhibition of the heme synthesis by succinylacetone rather than heme catabolism by HO-1, leads to a confinement of the Nox4/p22phox heterodimer in the endoplasmic reticulum with an absence of redox differential spectrum highlighting an incomplete maturation. HO-1 decreases MMP-1 expression and chondrocytes DNA fragmentation via CO release) [Rousset 2013]
Function in Homo sapiens: physiological function (enzyme overexpression is critical for tumor cell death with an impaired mitochondrial energetics) [Lee 2014]; physiological function (Hmox2 and cytochrome P450 reductase form a dynamic ensemble of complexes that precede formation of the productive electron transfer complex. Specific residues, including Leu201, near the heme face of Hmox2 are affected by the addition of cytochrome P450 reductase. Hmox2 and biliverdin reductase form a very weak complex, and biliverdin reductase binds Hmox2 weakly) [Spencer 2014]; physiological function (isoform Hmox2 contains two C-terminal heme regulatory motifs centered at Cys265 and Cys282. The same mechanism of heme hydroxylation to alpha-meso-hydroxyheme is employed by both isoform Hmox1 and Hmox2 and the heme regulatory motifs do not affect the physicochemical properties of the oxy-Fe(II) and HOO-Fe(III) states of Hmox2. Heme oxygenation by Hmox2 occurs solely at the catalytic core and hydroxylation proceeds three times slower and the oxy-Fe(II) state is 100fold less stable in Hmox2 than in Hmox1) [Davydov 2016]; physiological function (pharmacological induction or genetic overexpression of Hmox1 significantly ameliorates the effects of amyloid-beta1-42 in SH-SY5Y cells) [Hettiarachchi 2014]

Enzyme: EC 1.14.14.18: heme oxygenase (biliverdin-producing).

References:
[Schacter 1978] Schacter, B.A. Assay of microsomal heme oxygenase in liver and spleen (1978), Methods Enzymol., 52, 367-372.
[Matasek 1988] Matasek, P.; Solangi, K.; Goodman, A.I.; Levere, R.D.; Chernick, R.J.; Abraham, N.G. Properties of human kidney heme oxygenase: inhibition by synthetic heme analogues and metalloporphyrins (1988), Biochem. Biophys. Res. Commun., 157, 480-487.
[Ishikawa 1995] Ishikawa, K.; Takeuchi, N.; Takahashi, S.; Matera, K.M.; Sato, M.; Shibahara, S.; Rousseau, D.L.; Ikeda-Saito, M.; Yoshida, T. Heme oxygenase-2. Properties of the heme complex of the purified tryptic fragment of recombinant human heme oxygenase-2 (1995), J. Biol. Chem., 270, 6345-6350.
[Wilks 1995] Wilks, A.; Black, S.M.; Miller, W.L.; Ortiz de Montellano, P.R. Expression and characterization of truncated human heme oxygenase (hHO-1) and a fusion protein of hHO-1 with human cytochrome P450 reductase (1995), Biochemistry, 34, 4421-4427.
[Wilks 1996] Wilks, A.; de Montellano, P.R.O.; Sun, J.; Loehr, T.M. Heme oxygenase (HO-1): His-132 stabilizes a distal water ligand and assists catalysis (1996), Biochemistry, 35, 930-936.
[Hu 2007] Hu, H.B.; Wang, W.; Han, L.; Zhou, W.P.; Zhang, X.H. An improved method for purification of recombinant truncated heme oxygenase-1 by expanded bed adsorption and gel filtration (2007), Bioprocess Biosyst. Eng., 30, 87-90.
[Vlahakis 2006] Vlahakis, J.Z.; Kinobe, R.T.; Bowers, R.J.; Brien, J.F.; Nakatsu, K.; Szarek, W.A. Imidazole-dioxolane compounds as isozyme-selective heme oxygenase inhibitors (2006), J. Med. Chem., 49, 4437-4441.
[Muz 2008] Muz, B.; Kontny, E.; Marcinkiewicz, J.; Maslinski, W. Heme oxygenase-1 participates in the anti-inflammatory activity of taurine chloramine (2008), Amino Acids, 35, 397-402.
[Joung 2007] Joung, E.J.; Li, M.H.; Lee, H.G.; Somparn, N.; Jung, Y.S.; Na, H.K.; Kim, S.H.; Cha, Y.N.; Surh, Y.J. Capsaicin induces heme oxygenase-1 expression in HepG2 cells via activation of PI3K-Nrf2 signaling: NAD(P)H:quinone oxidoreductase as a potential target (2007), Antioxid. Redox Signal., 9, 2087-2098.
[Kroenke 2007] Kroenke, G.; Kadl, A.; Ikonomu, E.; Blueml, S.; Fuernkranz, A.; Sarembock, I.J.; Bochkov, V.N.; Exner, M.; Binder, B.R.; Leitinger, N. Expression of heme oxygenase-1 in human vascular cells is regulated by peroxisome proliferator-activated receptors (2007), Arterioscler. Thromb. Vasc. Biol., 27, 1276-1282.
[Lin 2008a] Lin, C.C.; Liu, X.M.; Peyton, K.; Wang, H.; Yang, W.C.; Lin, S.J.; Durante, W. Far infrared therapy inhibits vascular endothelial inflammation via the induction of heme oxygenase-1 (2008), Arterioscler. Thromb. Vasc. Biol., 28, 739-745.
[Ogborne 2008] Ogborne, R.M.; Rushworth, S.A.; OConnell, M.A. Epigallocatechin activates haem oxygenase-1 expression via protein kinase Cdelta and Nrf2 (2008), Biochem. Biophys. Res. Commun., 373, 584-588.
[Huber 2007] Huber, W.J.; Backes, W.L. Expression and characterization of full-length human heme oxygenase-1: the presence of intact membrane-binding region leads to increased binding affinity for NADPH cytochrome P450 reductase (2007), Biochemistry, 46, 12212-12219.
[Iyer 2007] Iyer, A.K.; Greish, K.; Fang, J.; Murakami, R.; Maeda, H. High-loading nanosized micelles of copoly(styrene-maleic acid)-zinc protoporphyrin for targeted delivery of a potent heme oxygenase inhibitor (2007), Biomaterials, 28, 1871-1881.
[Nowis 2008] Nowis, D.; Bugajski, M.; Winiarska, M.; Bil, J.; Szokalska, A.; Salwa, P.; Issat, T.; Was, H.; Jozkowicz, A.; Dulak, J.; Stoklosa, T.; Golab, J. Zinc protoporphyrin IX, a heme oxygenase-1 inhibitor, demonstrates potent antitumor effects but is unable to potentiate antitumor effects of chemotherapeutics in mice (2008), BMC Cancer, 8, 197.
[Kinobe 2008] Kinobe, R.T.; Dercho, R.A.; Nakatsu, K. Inhibitors of the heme oxygenase - carbon monoxide system: on the doorstep of the clinic? (2008), Can. J. Physiol. Pharmacol., 86, 577-599.
[Wen 2008] Wen, F.; Brown, K.E.; Britigan, B.E.; Schmidt, W.N. Hepatitis C core protein inhibits induction of heme oxygenase-1 and sensitizes hepatocytes to cytotoxicity (2008), Cell Biol. Toxicol., 24, 175-188.
[Kim 2007a] Kim, K.M.; Pae, H.O.; Zheng, M.; Park, R.; Kim, Y.M.; Chung, H.T. Carbon monoxide induces heme oxygenase-1 via activation of protein kinase R-like endoplasmic reticulum kinase and inhibits endothelial cell apoptosis triggered by endoplasmic reticulum stress (2007), Circ. Res., 101, 919-927.
[Jeong 2007] Jeong, G.S.; Pae, H.O.; Jeong, S.O.; Kim, Y.C.; Kwon, T.O.; Lee, H.S.; Kim, N.S.; Park, S.D.; Chung, H.T. The alpha-methylene-gamma-butyrolactone moiety in dehydrocostus lactone is responsible for cytoprotective heme oxygenase-1 expression through activation of the nuclear factor E2-related factor 2 in HepG2 cells (2007), Eur. J. Pharmacol., 565, 37-44.
[Pae 2007] Pae, H.O.; Jeong, G.S.; Jeong, S.O.; Kim, H.S.; Kim, S.A.; Kim, Y.C.; Yoo, S.J.; Kim, H.D.; Chung, H.T. Roles of heme oxygenase-1 in curcumin-induced growth inhibition in rat smooth muscle cells (2007), Exp. Mol. Med., 39, 267-277.
[Chen 2007a] Chen, N.; Shao, W.; Lv, P.; Zhang, S.; Chen, Y.; Zhu, L.; Lu, Y.; Shen, Y. Hemin-induced Erk1/2 activation and heme oxygenase-1 expression in human umbilical vein endothelial cells (2007), Free Radic. Res., 41, 990-996.
[Frank 2007] Frank, J.; Lornejad-Schaefer, M.R.; Schoeffl, H.; Flaccus, A.; Lambert, C.; Biesalski, H.K. Inhibition of heme oxygenase-1 increases responsiveness of melanoma cells to ALA-based photodynamic therapy (2007), Int. J. Oncol., 31, 1539-1545.
[Gruber 2007] Gruber, F.; Oskolkova, O.; Leitner, A.; Mildner, M.; Mlitz, V.; Lengauer, B.; Kadl, A.; Mrass, P.; Kroenke, G.; Binder, B.R.; Bochkov, V.N.; Leitinger, N.; Tschachler, E. Photooxidation generates biologically active phospholipids that induce heme oxygenase-1 in skin cells (2007), J. Biol. Chem., 282, 16934-16941.
[Hagiya 2008] Hagiya, Y.; Adachi, T.; Ogura, S.; An, R.; Tamura, A.; Nakagawa, H.; Okura, I.; Mochizuki, T.; Ishikawa, T. Nrf2-dependent induction of human ABC transporter ABCG2 and heme oxygenase-1 in HepG2 cells by photoactivation of porphyrins: biochemical implications for cancer cell response to photodynamic therapy (2008), J. Exp. Ther. Oncol., 7, 153-167.
[Lee 2008] Lee, S.; Li, R.; Kim, B.; Palvolgyi, R.; Ho, T.; Yang, Q.Z.; Xu, J.; Szeto, W.L.; Honda, H.; Berliner, J.A. Ox-PAPC activation of plasma membrane electron transport (PMET) system increases expression of heme oxygenase 1 (HO-1) in human aortic endothelial cell (HAEC) (2008), J. Lipid Res., 50, 265-274.
[Kivelae 2008] Kivelae, A.M.; Kansanen, E.; Jyrkkaenen, H.K.; Nurmi, T.; Ylae-Herttuala, S.; Levonen, A.L. Enterolactone induces heme oxygenase-1 expression through nuclear factor-E2-related factor 2 activation in endothelial cells (2008), J. Nutr., 138, 1263-1268.
[Chung 2008] Chung, H.T.; Choi, B.M.; Kwon, Y.G.; Kim, Y.M. Interactive relations between nitric oxide (NO) and carbon monoxide (CO): heme oxygenase-1/CO pathway is a key modulator in NO-mediated antiapoptosis and anti-inflammation (2008), Methods Enzymol., 441, 329-338.
[Lin 2008c] Lin, C.W.; Shen, S.C.; Hou, W.C.; Yang, L.Y.; Chen, Y.C. Heme oxygenase-1 inhibits breast cancer invasion via suppressing the expression of matrix metalloproteinase-9 (2008), Mol. Cancer Ther., 7, 1195-1206.
[Hartung 2007] Hartung, R.; Parapuram, S.K.; Ganti, R.; Hunt, D.M.; Chalam, K.V.; Hunt, R.C. Vitreous induces heme oxygenase-1 expression mediated by transforming growth factor-beta and reactive oxygen species generation in human retinal pigment epithelial cells (2007), Mol. Vis., 13, 66-78.
[Reichard 2007] Reichard, J.F.; Motz, G.T.; Puga, A. Heme oxygenase-1 induction by NRF2 requires inactivation of the transcriptional repressor BACH1 (2007), Nucleic Acids Res., 35, 7074-7086.
[Chow 2008] Chow, J.M.; Huang, G.C.; Lin, H.Y.; Shen, S.C.; Yang, L.Y.; Chen, Y.C. Cytotoxic effects of metal protoporphyrins in glioblastoma cells: roles of albumin, reactive oxygen species, and heme oxygenase-1 (2008), Toxicol. Lett., 177, 97-107.
[Abdel Aziz 2008] Abdel Aziz, M.T.; Mostafa, T.; Roshdy, N.; Hosni, H.; Rashed, L.; Sabry, D.; Abdel Nasser, T.; Abdel Azim, O.; Abdel Gawad, O. Heme oxygenase enzyme activity in human seminal plasma of fertile and infertile males (2008), Andrologia, 40, 292-297.
[Evans 2009] Evans, J.P.; Kandel, S.; Ortiz de Montellano, P.R. Isocyanides inhibit human heme oxygenases at the verdoheme stage (2009), Biochemistry, 48, 8920-8928.
[Huber 2009] Huber, W.J.; Marohnic, C.C.; Peters, M.; Alam, J.; Reed, J.R.; Masters, B.S.; Backes, W.L. Measurement of membrane-bound human heme oxygenase-1 activity using a chemically defined assay system (2009), Drug Metab. Dispos., 37, 857-864.
[Bilban 2009] Bilban, M.; Haslinger, P.; Prast, J.; Klinglmueller, F.; Woelfel, T.; Haider, S.; Sachs, A.; Otterbein, L.E.; Desoye, G.; Hiden, U.; Wagner, O.; Knoefler, M. Identification of novel trophoblast invasion-related genes: heme oxygenase-1 controls motility via peroxisome proliferator-activated receptor gamma (2009), Endocrinology, 150, 1000-1013.
[Zhou 2009] Zhou, W.P.; Zhong, W.W.; Zhang, X.H.; Ding, J.P.; Zhang, Z.L.; Xia, Z.W. Comparison of the crystal structure and function to wild-type and His25Ala mutant human heme oxygenase-1 (2009), Int. J. Mol. Med., 23, 379-387.
[Nakao 2008] Nakao, A.; Kaczorowski, D.J.; Sugimoto, R.; Billiar, T.R.; McCurry, K.R. Application of heme oxygenase-1, carbon monoxide and biliverdin for the prevention of intestinal ischemia/reperfusion injury (2008), J. Clin. Biochem. Nutr., 42, 78-88.
[Andersen 2009] Andersen, M.H.; Sorensen, R.B.; Brimnes, M.K.; Svane, I.M.; Becker, J.C.; thor Straten, P. Identification of heme oxygenase-1-specific regulatory CD8+ T cells in cancer patients (2009), J. Clin. Invest., 119, 2245-2256.
[Rahman 2010] Rahman, M.N.; Vlahakis, J.Z.; Roman, G.; Vukomanovic, D.; Szarek, W.A.; Nakatsu, K.; Jia, Z. Structural characterization of human heme oxygenase-1 in complex with azole-based inhibitors (2010), J. Inorg. Biochem., 104, 324-330.
[Rahman 2008] Rahman, M.N.; Vlahakis, J.Z.; Szarek, W.A.; Nakatsu, K.; Jia, Z. X-ray crystal structure of human heme oxygenase-1 in complex with 1-(adamantan-1-yl)-2-(1H-imidazol-1-yl)ethanone: a common binding mode for imidazole-based heme oxygenase-1 inhibitors (2008), J. Med. Chem., 51, 5943-5952.
[Weis 2009] Weis, N.; Weigert, A.; von Knethen, A.; Bruene, B. Heme oxygenase-1 contributes to an alternative macrophage activation profile induced by apoptotic cell supernatants (2009), Mol. Biol. Cell, 20, 1280-1288.
[Ishikado 2010] Ishikado, A.; Nishio, Y.; Morino, K.; Ugi, S.; Kondo, H.; Makino, T.; Kashiwagi, A.; Maegawa, H. Low concentration of 4-hydroxy hexenal increases heme oxygenase-1 expression through activation of Nrf2 and antioxidative activity in vascular endothelial cells (2010), Biochem. Biophys. Res. Commun., 402, 99-104.
[Park 2010] Park, S.Y.; Kim, Y.H.; Kim, E.K.; Ryu, E.Y.; Lee, S.J. Heme oxygenase-1 signals are involved in preferential inhibition of pro-inflammatory cytokine release by surfactin in cells activated with Porphyromonas gingivalis lipopolysaccharide (2010), Chem. Biol. Interact., 188, 437-445.
[Matsui 2010] Matsui, T.; Iwasaki, M.; Sugiyama, R.; Unno, M.; Ikeda-Saito, M. Dioxygen activation for the self-degradation of heme: reaction mechanism and regulation of heme oxygenase (2010), Inorg. Chem., 49, 3602-3609.
[Lin 2011] Lin, H.H.; Lai, S.C.; Chau, L.Y. Heme oxygenase-1/carbon monoxide induces vascular endothelial growth factor expression via p38 kinase-dependent activation of Sp1 (2011), J. Biol. Chem., 286, 3829-3838.
[Gardner 2010] Gardner, J.D.; Yi, L.; Ragsdale, S.W.; Brunold, T.C. Spectroscopic insights into axial ligation and active-site H-bonding in substrate-bound human heme oxygenase-2 (2010), J. Biol. Inorg. Chem., 15, 1117-1127.
[Sorrenti 2012] Sorrenti, V.; Guccione, S.; Di Giacomo, C.; Modica, M.N.; Pittala, V.; Acquaviva, R.; Basile, L.; Pappalardo, M.; Salerno, L. Evaluation of imidazole-based compounds as heme oxygenase-1 inhibitors (2012), Chem. Biol. Drug Des., 80, 876-886.
[Unno 2012] Unno, M.; Matsui, T.; Ikeda-Saito, M. Crystallographic studies of heme oxygenase complexed with an unstable reaction intermediate, verdoheme (2012), J. Inorg. Biochem., 113, 102-109.
[Rahman 2013] Rahman, M.N.; Vukomanovic, D.; Vlahakis, J.Z.; Szarek, W.A.; Nakatsu, K.; Jia, Z. Structural insights into human heme oxygenase-1 inhibition by potent and selective azole-based compounds (2013), J. R. Soc. Interface, 10, 20120697.
[Rousset 2013] Rousset, F.; Nguyen, M.V.; Grange, L.; Morel, F.; Lardy, B. Heme oxygenase-1 regulates matrix metalloproteinase MMP-1 secretion and chondrocyte cell death via Nox4 NADPH oxidase activity in chondrocytes (2013), PLoS ONE, 8, e66478.
[Lee 2014] Lee, P.J.; Shin, I.; Seo, S.Y.; Kim, H.; Kim, H.P. Upregulation of both heme oxygenase-1 and ATPase inhibitory factor 1 renders tumoricidal activity by synthetic flavonoids via depleting cellular ATP (2014), Bioorg. Med. Chem. Lett., 24, 4845-4849.
[Spencer 2014] Spencer, A.L.; Bagai, I.; Becker, D.F.; Zuiderweg, E.R.; Ragsdale, S.W. Protein/protein interactions in the mammalian heme degradation pathway heme oxygenase-2, cytochrome P450 reductase, and biliverdin reductase (2014), J. Biol. Chem., 289, 29836-29858 .
[Davydov 2016] Davydov, R.; Fleischhacker, A.S.; Bagai, I.; Hoffman, B.M.; Ragsdale, S.W. Comparison of the mechanisms of heme hydroxylation by heme oxygenases-1 and -2 Kinetic and cryoreduction studies (2016), Biochemistry, 55, 62-68 .
[Hettiarachchi 2014] Hettiarachchi, N.; Dallas, M.; Al-Owais, M.; Griffiths, H.; Hooper, N.; Scragg, J.; Boyle, J.; Peers, C. Heme oxygenase-1 protects against Alzheimers amyloid-beta(1-42)-induced toxicity via carbon monoxide production (2014), Cell Death Dis., 5, e1569 .